Pathway: dUMP biosynthesis
Organism: Acinetobacter baumannii (strain AYE)

Class: Pyrimidine metabolism

Sub-pathway: dUMP from dCTP (dUTP route)
Step 1 of 2: dCTP deaminase, gene dcd (ABAYE3025), UniProt B0V8B3, EC 3.5.4.13
  dCTP + H2O + H(+) = dUTP + NH4(+) [RHEA:22680]
  Evidence for the pathway: by sequence model
Step 2 of 2: Deoxyuridine 5'-triphosphate nucleotidohydrolase, gene dut (ABAYE2929), UniProt B0V8Y8, EC 3.6.1.23
  dUTP + H2O = dUMP + diphosphate + H(+) [RHEA:10248]
  Cofactors: Mg(2+)
  Evidence for the pathway: by sequence model
